Possible Homo sapiens genes, matched automatically to the figure's text: ALDOA, TALDO1, USP22, HOXB-AS3, INSIG1, FASN, SLC38A2

Caption: Regulation of tumor metabolism by ncRNA-encoded micropeptides. In HCC, circRNA-encoded micropeptides enhance glycolysis. In CRC, lncRNA-encoded micropeptides suppress glycolysis and pentose phosphate pathway and induce ATP synthase activity and cholesterol biosynthesis. In BC, ncRNA-encoded micropeptides inhibit glutamine uptake and promote de novo fatty acid synthesis
Paper: Micropeptides Encoded by Noncoding RNAs: Biological Functions and Roles in Diseases. Jinghua Kong, et al. Research (Wash D C). 2025 Oct 30;8(NA). PMC12573267, F2
Pathway figure: Tumor metabolism by ncRNA-encoded micropeptides
